MNXR202771: reaction in the MetaNetX namespace

Reaction: holo-[peptidyl-carrier protein] (MNXM1090317) + pre-pseudomonine (MNXM1100461) = N-hydroxyhistamine (MNXM1100792) + salicylmethyloxazolinyl-[peptidyl-carrier protein] (MNXM1563428)
Not balanced or not checked.
Compounds:
- holo-[peptidyl-carrier protein] (MNXM1090317; rheaG:11480)
- pre-pseudomonine (MNXM1100461; chebi:196949), C16H18N4O4, charge 0, SMILES C[C@H]1OC(C2=CC=CC=C2O)=N[C@@H]1C(=O)N(O)CCC1=CNC=N1
- N-hydroxyhistamine (MNXM1100792; chebi:196952), C5H9N3O, charge 0, SMILES ONCCC1=CNC=N1
- salicylmethyloxazolinyl-[peptidyl-carrier protein] (MNXM1563428; rheaG:19021)

The same reaction in each source database:
- Rhea 77915: N-hydroxyhistamine + salicylmethyloxazolinyl-[peptidyl-carrier protein] = pre-pseudomonine + holo-[peptidyl-carrier protein]
